Lipid Peroxides
Mesocricetus auratus, Comparative Toxicogenomics Database, MeSH D008054

Effects on cell and tissue processes:
- [9,10-Dimethyl-1,2-benzanthracene affects lipid catabolic process] which results in decreased abundance of Lipid Peroxides, in Mouth Mucosa (PMID 35243731)
- [9,10-Dimethyl-1,2-benzanthracene affects lipid catabolic process] which results in increased abundance of Lipid Peroxides, in Plasma (PMID 35243731)
- Cisplatin inhibits the reaction [[9,10-Dimethyl-1,2-benzanthracene affects lipid catabolic process] which results in decreased abundance of Lipid Peroxides], in Mouth Mucosa (PMID 35243731)
- nerolidol inhibits the reaction [[9,10-Dimethyl-1,2-benzanthracene affects lipid catabolic process] which results in decreased abundance of Lipid Peroxides], in Mouth Mucosa (PMID 35243731)
- nerolidol inhibits the reaction [[9,10-Dimethyl-1,2-benzanthracene affects lipid catabolic process] which results in increased abundance of Lipid Peroxides], in Plasma (PMID 35243731)
- [9,10-Dimethyl-1,2-benzanthracene results in decreased lipid oxidation] which results in decreased abundance of Lipid Peroxides, in Cheek, Mouth Mucosa (PMID 21801490)
- [9,10-Dimethyl-1,2-benzanthracene results in increased lipid oxidation] which results in increased abundance of Lipid Peroxides, in Plasma (PMID 21801490)
- [[Coconut Oil co-treated with Cholesterol, Dietary co-treated with Cholic Acid] results in increased lipid oxidation] which results in increased abundance of Lipid Peroxides, in Liver (PMID 25381951)
- [[Coconut Oil co-treated with Cholesterol, Dietary co-treated with Cholic Acid] results in increased lipid oxidation] which results in increased abundance of Lipid Peroxides, in Heart (PMID 25381951)
- [[Coconut Oil co-treated with Cholesterol, Dietary co-treated with Cholic Acid] results in increased lipid oxidation] which results in increased abundance of Lipid Peroxides, in Aorta (PMID 25381951)
- geraniol inhibits the reaction [[9,10-Dimethyl-1,2-benzanthracene results in decreased lipid oxidation] which results in decreased abundance of Lipid Peroxides], in Cheek, Mouth Mucosa (PMID 21801490)
- geraniol inhibits the reaction [[9,10-Dimethyl-1,2-benzanthracene results in increased lipid oxidation] which results in increased abundance of Lipid Peroxides], in Plasma (PMID 21801490)
- geraniol inhibits the reaction [[[Coconut Oil co-treated with Cholesterol, Dietary co-treated with Cholic Acid] results in increased lipid oxidation] which results in increased abundance of Lipid Peroxides], in Liver (PMID 25381951)
- geraniol inhibits the reaction [[[Coconut Oil co-treated with Cholesterol, Dietary co-treated with Cholic Acid] results in increased lipid oxidation] which results in increased abundance of Lipid Peroxides], in Heart (PMID 25381951)
- geraniol inhibits the reaction [[[Coconut Oil co-treated with Cholesterol, Dietary co-treated with Cholic Acid] results in increased lipid oxidation] which results in increased abundance of Lipid Peroxides], in Aorta (PMID 25381951)
